MNXR147313: cholesterol:oxygen oxidoreductase (side-chain-cleaving)

Reaction: 2 an oxidized adrenodoxin (MNXM1195) + 20-hydroxycholesterol (MNXM1364606) + H2O (WATER) = 2 H(+) (MNXM1) + cholesterol (MNXM726122) + O2 (MNXM735438) + 2 a reduced  adrenodoxin (MNXM804)
Mass and charge balanced.
EC numbers: 1.14.15.6 (cholesterol monooxygenase (side-chain-cleaving))

The same reaction in each source database:
- KEGG R01454 (cholesterol:oxygen oxidoreductase (side-chain-cleaving)): Cholesterol + Oxygen + 2 H+ + 2 Reduced adrenal ferredoxin <=> 20alpha-Hydroxycholesterol + H2O + 2 Oxidized adrenal ferredoxin
- ModelSEED rxn11557 (Cholesterol:oxygen oxidoreductase (side-chain-cleaving); R01454): O2 + H+ + Cholesterol + 2 Reduced adrenodoxin = H2O + 20alpha-Hydroxycholesterol + 2 Oxidized adrenodoxin
